FANCD2OS (Homo sapiens): relations recorded in Comparative Toxicogenomics Database

FANCD2OS is affected by Arsenic [PMID 25304211]; benzo[a]pyrene [PMID 27901495]; hydroquinone O-beta-D-glucopyranoside [PMID 17103032]; sodium arsenite [PMID 34032870]; valproic acid [PMID 29154799].